8-anilino-1-naphthalenesulfonic acid
organism not stated, Comparative Toxicogenomics Database, MeSH C515594

8-anilino-1-naphthalenesulfonic acid binds to protein:
- TTR (PMID 22859314)

Interactions in context:
- 2,2',4,4'-tetrabromodiphenyl ether metabolite inhibits the reaction [8-anilino-1-naphthalenesulfonic acid binds to TTR protein] (PMID 22859314)
- 3,4,3',4'-tetrachlorobiphenyl metabolite inhibits the reaction [8-anilino-1-naphthalenesulfonic acid binds to TTR protein] (PMID 22859314)
- Arachidonic Acid affects the reaction [8-anilino-1-naphthalenesulfonic acid binds to TTR protein] (PMID 22859314)
- lauric acid inhibits the reaction [8-anilino-1-naphthalenesulfonic acid binds to TTR protein] (PMID 22859314)
- Linoleic Acid affects the reaction [8-anilino-1-naphthalenesulfonic acid binds to TTR protein] (PMID 22859314)
- Myristic Acid inhibits the reaction [8-anilino-1-naphthalenesulfonic acid binds to TTR protein] (PMID 22859314)
- Oleic Acid affects the reaction [8-anilino-1-naphthalenesulfonic acid binds to TTR protein] (PMID 22859314)
- Palmitic Acid affects the reaction [8-anilino-1-naphthalenesulfonic acid binds to TTR protein] (PMID 22859314)
- Thyroxine inhibits the reaction [8-anilino-1-naphthalenesulfonic acid binds to TTR protein] (PMID 22859314)
